Three-layered molecular pathway of tumor microenvironment and metabolic stress regulating MICA/B-mediated immune evasion
Targeting the MICA/B-NKG2D axis in cancer: from molecular structure to immunotherapeutic strategies—a narrative review. Yuwei Zheng, et al. Transl Cancer Res. 2026 Apr 28;15(4). PMC13190700, F4

Three-layered molecular pathway of tumor microenvironment and metabolic stress regulating MICA/B-mediated immune evasion. ADAM10, a disintegrin and metalloproteinase 10; CAF, cancer-associated fibroblast; CD8+ T cell, CD8-positive T cell; ER, endoplasmic reticulum; HIF-1α, hypoxia-inducible factor 1α; IL-10, interleukin-10; IL-1β, interleukin-1 beta; IL-6, interleukin-6; MDSC, myeloid-derived suppressor cell; MICA/B, major histocompatibility complex class I chain-related proteins A and B; MMPs, matrix metalloproteinases; NK cell, natural killer cell; NKG2D, natural killer group 2 member D; PROS1-AXL, protein S-AXL receptor tyrosine kinase; STAT3, signal transducer and activator of transcription 3; TAM, tumor-associated macrophage; TGF-β, transforming growth factor-beta; TNF-α, tumor necrosis factor-alpha. Created in BioRender.Li,X. (2026) https://BioRender.com/fpoc80o

Possible Homo sapiens genes, matched automatically to the figure's text: TAM, ADAM10, MICA, MICB, STAT3
